tRNA guanine
KEGG compound C01977
Also called: Guanine in tRNA

[Properties]
Formula: C10H14N5O8P(C5H8O6PR)n(C5H8O6PR)n

[Reactions]
S-Adenosyl-L-methionine + tRNA guanine <=> S-Adenosyl-L-homocysteine + tRNA containing N1-methylguanine (R00597, EC 2.1.1.228)
S-Adenosyl-L-methionine + tRNA guanine <=> S-Adenosyl-L-homocysteine + tRNA containing N2-methylguanine (R00598)
S-Adenosyl-L-methionine + tRNA guanine <=> S-Adenosyl-L-homocysteine + tRNA containing N7-methylguanine (R00600, EC 2.1.1.33)
S-Adenosyl-L-methionine + tRNA guanine <=> S-Adenosyl-L-homocysteine + tRNA containing 2'-O-methylguanosine (R02917, EC 2.1.1.34)
tRNA guanine + Queuine <=> tRNA queuine + Guanine (R03789, EC 2.4.2.64)
tRNA guanine + 7-Aminomethyl-7-carbaguanine <=> tRNA 7-aminomethyl-7-carbaguanine + Guanine (R10209, EC 2.4.2.29)

[Comment]
Generic compound in reaction hierarchy

[Cross-references]
PubChem: 5077
ChEBI: 17022
